TJAP1
Organism: Homo sapiens
Identifier: Q5JTD0
Protein name: Tight junction-associated protein 1

Regulation collected from pathway and interaction resources:
Signalling regulators without a cited paper, each activates TJAP1: LBR [Wang]
AR (Androgen receptor) regulates transcription of TJAP1 [HTRIdb; PMID 20610535]
hsa-miR-132 targets the mRNA of TJAP1 [miRTarBase; PMID 23184980]
Binding partners, no direction known: DLG1 [HPRD, Lit-BM-17; PMID 11602598]

Intercellular roles and location: intracellular, plasma membrane, tight junction
NetPath pathways: Thymic stromal lymphopoietin (TSLP)